MNXR120690: reaction in the MetaNetX namespace

Reaction: an (S)-beta-hydroxy-L-tryptophyl-[L-tryptophyl-carrier protein] + NADP(+) + H2O = O-[S-(L-tryptophyl)pantetheine-4'-phosphoryl]-L-serine residue + H(+) + O2 + NADPH
Mass and charge balanced.
Compounds:
- an (S)-beta-hydroxy-L-tryptophyl-[L-tryptophyl-carrier protein] (MNXM164524; metacycM:Beta-hydroxy-Trp-Tryptophanyl-CP), C25H36N5O10PS*2, charge 0, SMILES [*]N[C@@H](COP(=O)([O-])OCC(C)(C)[C@@H](O)C(=O)NCCC(=O)NCCSC(=O)[C@@H]([NH3+])[C@@H](O)C1=CNC2=C1C=CC=C2)C([*])=O
- NADP(+) (MNXM5; chebi:58349), C21H25N7O17P3, charge -3, SMILES NC(=O)C1=CC=C[N+]([C@@H]2O[C@H](COP(=O)([O-])OP(=O)([O-])OC[C@H]3O[C@@H](N4C=NC5=C4N=CN=C5N)[C@H](OP(=O)([O-])[O-])[C@@H]3O)[C@@H](O)[C@H]2O)=C1
- H2O (WATER; mnx:WATER), H2O, charge 0, SMILES [H]O[H]
- O-[S-(L-tryptophyl)pantetheine-4'-phosphoryl]-L-serine residue (MNXM164540; chebi:144956), C25H36N5O9PS*2, charge 0, SMILES [*]N[C@@H](COP(=O)([O-])OCC(C)(C)[C@@H](O)C(=O)NCCC(=O)NCCSC(=O)[C@@H]([NH3+])CC1=CNC2=C1C=CC=C2)C([*])=O
- H(+) (MNXM1; mnx:PROTON), H, charge 1, SMILES [H+]
- O2 (MNXM735438; chebi:15379), O2, charge 0, SMILES O=O
- NADPH (MNXM738702; chebi:57783), C21H26N7O17P3, charge -4, SMILES NC(=O)C1=CN([C@@H]2O[C@H](COP(=O)([O-])OP(=O)([O-])OC[C@H]3O[C@@H](N4C=NC5=C4N=CN=C5N)[C@H](OP(=O)([O-])[O-])[C@@H]3O)[C@@H](O)[C@H]2O)C=CC1
EC numbers: 1.14.13

The same reaction in each source database:
- MetaCyc RXN-17147: an L-tryptophyl-[L-tryptophyl-carrier protein] + dioxygen + NADPH + H+ => an (S)-beta-hydroxy-L-tryptophyl-[L-tryptophyl-carrier protein] + NADP+ + H2O
